4-phenoxyphenol
Homo sapiens, Comparative Toxicogenomics Database, MeSH C530483

4-phenoxyphenol binds to protein:
- CYP1A2 (PMID 32278787)
